L-threonine degradation via oxydo-reductase pathway in Escherichia coli O127:H6 (strain E2348/69 / EPEC)

Class: Amino-acid degradation

Sub-pathway: glycine from L-threonine
Step 1 of 2: L-threonine 3-dehydrogenase, gene tdh (E2348C_3865), UniProt B7ULH2, EC 1.1.1.103
  L-threonine + NAD(+) = (2S)-2-amino-3-oxobutanoate + NADH + H(+) [RHEA:13161]
  Cofactors: Zn(2+)
  Location: Cytoplasm
  Function: Catalyzes the NAD(+)-dependent oxidation of L-threonine to 2-amino-3-ketobutyrate.
  Evidence for the pathway: by sequence model
